MNXR176086: CDP reductase

Reaction: CDP + a reduced two electron carrier = dCDP + Acceptor + H2O
Not balanced or not checked.
EC numbers: 1.17.4.-

The same reaction in each source database:
- ModelSEED rxn21940 (CDP reductase; RXN-11556.c): CDP + Donor-H2 = H2O + dCDP + Acceptor
